Hepatocytotoxicity leads to Induction, persistent proliferation/sustained proliferation
Key event relationship 1514, AOP-Wiki
Upstream event: Hepatocytotoxicity
Downstream event: Induction, persistent proliferation/sustained proliferation

Sex: Mixed (moderate)

Part of:
- Cyp2E1 Activation Leading to Liver Cancer (AOP 220)

Description:
Hepatocytes are typically quiescent, with only about 1-2% turnover. However, under cytotoxic conditions, the liver has a remarkable ability to replace dead or dying cells through induction of cellular proliferation to create new liver cells and maintain homeostasis. Indeed, following surgical resection or chemically induced injury, the liver is able to activate cell division and regenerate itself.
The liver replaces dead cells via two main pathways: (1) hypertrophy and division of existing cells; or (2) proliferation of a population of facultative stem cells, called biliary epithelial cells (BECs), located at the Canals of Hering (in zone 1 where canaliculi join and drain into the main bile duct). Facultative stem cells are functional, differentiated cells that will dedifferentiate in response to tissue damage, thereby becoming a population of progenitor cells that can redifferentiate to replace multiple lost cell types. In a process known as ductal expansion, BECs dedifferentiate into oval cells, which then redifferentiate into hepatocytes or BECs in order to regenerate damaged liver tissue. Liver cell proiferattion and regeneration has been extensively reviewed (Mao, et al. 2014, Stanger 2015, Yanger and Stanger 2011).
On a molecular level, how liver cell proliferation occurs is less completely understood. Molecular signals that are released from dying cells trigger proliferation of existing cells. Important players include the transcription factors AP-1 (particularly the c-Jun monomer) and NF-kappaB, both of which are not normally expressed in adult liver, but are up-regulated following partial hepatectomy and are required for hepatic regeneration.
Liver cellular proliferation has been well studied in mice, rats, and zebrafish (Cox and Goessling 2015, Goessling and Sadler 2015), which are all systems that are thought to work in a similar way to human livers (Kwon, et al. 2015). Liver regeneration can be observed following partial hepatectomy. Methods for 2/3 partial hepatectomy have been described (Mitchell and Willenbring 2008, Mitchell and Willenbring 2014).

Biological plausibility:
Strong. The liver is well known to regenerate itself following chemical or surgical injury. It is widely accepted that significant cytotoxicity to the liver leads to cellular proliferation (Forbes and Newsome 2016). If this occurs during chronic exposure these effects would persist or be sustained.

Empirical evidence:
Strong. That chronic hepatotoxicity leads to persistant proliferation/sustained proliferation has been widely reported for a number of liver toxicants (as well as surgical resection of the liver). This is a very data-rich field. Below we summarize a few examples of the empirical data supporting this relationship.
Furan is a rodent hepatocarcinogenic chemical that is proposed to operate through a mode of action involving cytotoxicity followed by cellular proliferation (Fransson-Steen, et al. 1997, Moser, et al. 2009). In support of the relationship between hepatotoxicity and persistant proliferation/sustained proliferation, mice and rats exposed to dose ranges of furan present with cytotoxicity at lower doses than the doses at which they present regenerative proliferation. Mice exposed to a dose range of 0, 0.5, 1, 2, 4, 8 mkd had significant levels of liver cytotoxicity (measured by serum ALT) beginning at 1 mkd, and significant levels of cellular proliferation (measured by BrdU incorporation) at 8 mkd (Moser, et al. 2009). F344 rats exposed to 0-16 mkd furan showed significant increases in cell death starting at 2-4 mkd, and proliferation at 8-16 mkd (Ding, et al. 2012). Cytotoxicity also begins at earlier time points than proliferation. Cell death and proliferation were also measured in male Sprague-Dawley rats exposed to 30 mkd furan over a three month time course. Apoptosis was detected after one day, whereas proliferation began to occur after three days (Hickling, et al. 2010).
Male Wistar rats treated with a single, necrogenic dose of thioacetamide had serum AST levels of approximately 500, 2250, 1900 and 500 IU/L serum at 12, 24 (peak), 48 and 72 hours post-exposure; levels were restored to normal after 96 hours. Levels of cellular proliferation followed closely after, and peaked at 48 hours; thereby demonstrating a temporal concordance between cytotoxicity and cellular proliferation (Bautista, et al. 2010). Rats exposed to thioacetamide presented with hepatotoxicity (increased ALT) beginning at 24 hours post-exposure followed by increased cellular proliferation at 36 hours post-exposure (samples were taken over the following time-course: 6, 12, 24, 36, 48, 72 and 96 hours); thereby demonstrating a temporal concordance between cytotoxicity and cellular proliferation (Mangipudy, et al. 1995).
B6C3F1 mice were exposed to 0, 34, 90, 138, or 277 mg/kg/day of chloroform for 4 days or for 5 days/week for 3 weeks. Hepatic necrosis was observed to be elevated above control in all dose groups at both time points. Cellular proliferation (by labelling index, BrdU incorporation) in the liver increased in a dose-dependent manner at both time points (4 days and 3 weeks), but were first significantly increased above control levels at 34 mg/kg bw (4 day group) or 138 mg/kg bw (3 week group). These data demonstrate the temporal concordance between cytotoxicity and cellular proliferation of hepatocytes; the trend is particularly clear at the 3 week time-point (Larson, et al. 1994).
The temporal concordance between cytotoxicity and cellular proliferation has also been well documented following exposure to carbon tetrachloride (Benson and Springer 1999, Doolittle, et al. 1987, Eschenbrenner and Miller 1946, Lee, et al. 1998, Nakata, et al. 1985).

Uncertainties and inconsistencies:
We are not aware of any instance in which significant amounts of hepatotoxicity (in genetically normal livers) would not lead to cellular proliferation.

Quantitative understanding:
Unable to determine.

Time scale:
This KER is relevant for sustained or persistent exposures.

Taxonomic applicability:
Relevant to any species with a liver.

References:
Bautista, M., Andres, D., Cascales, M., Morales-Gonzalez, J.A., Sanchez-Reus, M.I., 2010. Effect of gadolinium chloride on liver regeneration following thioacetamide-induced necrosis in rats. Int. J. Mol. Sci. 11, 4426-4440.
Benson, J., Springer, D., 1999. Improved risk estimates for carbon tetrachloride. Final Report. Project No., 54940. DE-FC04-96AL76406.
Ding, W., Petibone, D.M., Latendresse, J.R., Pearce, M.G., Muskhelishvili, L., White, G.A., Chang, C.-., Mittelstaedt, R.A., Shaddock, J.G., McDaniel, L.P., Doerge, D.R., Morris, S.M., Bishop, M.E., Manjanatha, M.G., Aidoo, A., Heflich, R.H., 2012. In vivo genotoxicity of furan in F344 rats at cancer bioassay doses. Toxicol. Appl. Pharmacol. 261, 164-171.
Doolittle, D.J., Muller, G., Scribner, H.E., 1987. Relationship between hepatotoxicity and induction of replicative DNA synthesis following single or multiple doses of carbon tetrachloride. J. Toxicol. Environ. Health 22, 63-78.
Eschenbrenner, A.B., Miller, E., 1946. Liver necrosis and the induction of carbon tetrachloride hepatomas in strain A mice. J. Natl. Cancer Inst. 6, 325-341.
Forbes, S.J., Newsome, P.N., 2016. Liver regeneration - mechanisms and models to clinical application. Nat. Rev. Gastroenterol. Hepatol. 13, 473-485.
Fransson-Steen, R., Goldsworthy, T.L., Kedderis, G.L., Maronpot, R.R., 1997. Furan-induced liver cell proliferation and apoptosis in female B6C3F1 mice. Toxicology 118, 195-204.
Hickling, K.C., Hitchcock, J.M., Oreffo, V., Mally, A., Hammond, T.G., Evans, J.G., Chipman, J.K., 2010. Evidence of oxidative stress and associated DNA damage, increased proliferative drive, and altered gene expression in rat liver produced by the cholangiocarcinogenic agent Furan. Toxicol. Pathol. 38, 230-243.
Larson, J.L., Wolf, D.C., Butterworth, B.E., 1994. Induced cytolethality and regenerative cell proliferation in the livers and kidneys of male B6C3F1 mice given chloroform by gavage. Fundamental and applied toxicology : official journal of the Society of Toxicology 23, 537-43.
Lee, V.M., Cameron, R.G., Archer, M.C., 1998. Zonal location of compensatory hepatocyte proliferation following chemically induced hepatotoxicity in rats and humans. Toxicol. Pathol. 26, 621-627.
Mangipudy, R.S., Chanda, S., Mehendale, H.M., 1995. Tissue repair response as a function of dose in thioacetamide hepatotoxicity. Environ. Health Perspect. 103, 260-267.
Moser, G.J., Foley, J., Burnett, M., Goldsworthy, T.L., Maronpot, R., 2009. Furan-induced dose–response relationships for liver cytotoxicity, cell proliferation, and tumorigenicity (furan-induced liver tumorigenicity). Experimental and Toxicologic Pathology 61, 101-111.
Nakata, R., Tsukamoto, I., Miyoshi, M., Kojo, S., 1985. Liver regeneration after carbon tetrachloride intoxication in the rat. Biochem. Pharmacol. 34, 586-588.
Stanger, B.Z., 2015. Cellular homeostasis and repair in the mammalian liver. Annu. Rev. Physiol. 77, 179-200.